Fatty aldehyde dehydrogenase (gene ALDH3A2, UniProt P51648, HMDBP00296, locus 17p11.2); also called Aldehyde dehydrogenase 10, Aldehyde dehydrogenase family 3 member A2, Microsomal aldehyde dehydrogenase

Organism: Homo sapiens
EC: 1.2.1.3, 1.2.1.94
Location: Endoplasmic reticulum membrane; Cytoplasmic side; Single-pass membrane protein
General function: Involved in oxidoreductase activity
Specific function: Catalyzes the oxidation of long-chain aliphatic aldehydes to fatty acids. Active on a variety of saturated and unsaturated aliphatic aldehydes between 6 and 24 carbons in length. Responsible for conversion of the sphingosine 1-phosphate (S1P) degradation product hexadecenal to hexadecenoic acid.
Domains: Aldedh (PF00171)

Reactions
An aldehyde + NAD+Water = a carboxylate + NADH (experimental data)
reaction R00264 (experimental data)
Aldehyde + NAD+Water = Fatty acid + NADH+Hydrogen Ion (experimental data; R00631)
reaction R00710 (experimental data)
reaction R00711 (experimental data)
reaction R00904 (experimental data)
reaction R01752 (experimental data)
reaction R01986 (experimental data)
reaction R02549 (experimental data)
reaction R02678 (experimental data)
reaction R02940 (experimental data)
reaction R02957 (experimental data)
reaction R03283 (experimental data)
reaction R03869 (experimental data)
reaction R04065 (experimental data)
3a,7a-Dihydroxy-5b-cholestan-26-al + NAD+Water = 17alpha,20alpha-Dihydroxypregn-4-en-3-one + NADH+Hydrogen Ion (experimental data; R04506)
reaction R04903 (experimental data)
reaction R05050 (experimental data)
reaction R05237 (experimental data)
reaction R05238 (experimental data)
reaction R05286 (experimental data)
reaction R06366 (experimental data)

Associated metabolites
NAD; NADH; Acetic acid; beta-Alanine; gamma-Aminobutyric acid; Glyceric acid; Indoleacetic acid; Methylmalonic acid; NADP; NADPH; 5-Hydroxyindoleacetic acid; Acetaldehyde; 4-Aminobutyraldehyde; 4-Trimethylammoniobutanoic acid; Indoleacetaldehyde; 4-Trimethylammoniobutanal; Imidazoleacetic acid; Water; (S)-Methylmalonic acid semialdehyde; Perillyl aldehyde; 4-Acetamidobutanoic acid; Imidazole-4-acetaldehyde; 5-Hydroxyindoleacetaldehyde; N4-Acetylaminobutanal; Perillic acid; D-Glucurono-6,3-lactone; 2-Propyn-1-al; Propynoic acid; 3-Butyn-1-al; 3a,7a-Dihydroxy-5b-cholestan-26-al; 2,5-Dioxopentanoate; Oxoglutaric acid; Hydrogen Ion; 3-Aminopropionaldehyde; Glyceraldehyde; Glucaric acid; trans-3-Chloroallyl aldehyde; trans-3-Chloroacrylic acid; cis-3-Chloroallyl aldehyde; cis-3-Chloroacrylic acid; Chloroacetaldehyde; Chloroacetic acid

Pathways
Arginine and proline metabolism (map00330); Ascorbate and aldarate metabolism (map00053); beta-Alanine metabolism (map00410); fatty acid metabolism; Glycerolipid metabolism (map00561); Glycolysis / Gluconeogenesis (map00010); Histidine metabolism (map00340); Lysine degradation (map00310); Pentose and glucuronate interconversions (map00040); Phytanic Acid Peroxisomal Oxidation (SMP00450); Propanoate metabolism (map00640); Pyruvate metabolism (map00620); Refsum Disease (SMP00451); Tryptophan metabolism (map00380); Valine, leucine and isoleucine degradation (map00280)

Gene Ontology
Biological process: cellular aldehyde metabolic process; central nervous system development; epidermis development; peripheral nervous system development; phytol metabolic process; sesquiterpenoid metabolic process
Cellular component: intracellular membrane-bounded organelle; integral to membrane; endoplasmic reticulum membrane; peroxisome
Function: oxidoreductase activity; oxidoreductase activity, acting on the aldehyde or oxo group of donors; oxidoreductase activity, acting on the aldehyde or oxo group of donors, nad or nadp as acceptor; catalytic activity; aldehyde dehydrogenase [nad(p)+] activity
Molecular function: aldehyde dehydrogenase [NAD(P)+] activity; medium-chain-aldehyde dehydrogenase activity; long-chain-aldehyde dehydrogenase activity; long-chain-alcohol oxidase activity; aldehyde dehydrogenase (NAD) activity
Process: cellular aldehyde metabolic process; oxidation reduction; cellular metabolic process; metabolic process

References
PMID 15489334, PMID 8528251, PMID 9027499, PMID 9070922, PMID 9254849, PMID 9829906, PMID 10577908, PMID 10792573